EC 4.4.1.42: S-adenosyl-L-methionine lyase

Other names: adenosylmethionine cyclotransferase; S-adenosyl-L-methionine alkyltransferase (cyclizing); SAM lyase
Class: Lyases (EC 4.-.-.-) > Carbon-sulfur lyases (EC 4.4.-.-) > Carbon-sulfur lyases (EC 4.4.1.-)
Reaction catalysed:
- S-adenosyl-L-methionine = L-homoserine lactone + S-methyl-5'-thioadenosine
Rhea reactions: S-adenosyl-L-methionine = L-homoserine lactone + S-methyl-5'-thioadenosine (RHEA:21932)
Comments:
- The enzyme was originally described from the yeast Saccharomyces cerevisiae (as EC 2.5.1.4), though it had not been well characterized.
- It was also incorrectly described from several bacteriophages as a hydrolase (EC 3.13.2.2).
- Later work has shown the bacteriophage enzyme to be a lyase.
- The enzyme binds its substrate at the border between two subunits of a trimeric complex in a position that prevents it from interacting with water.
- Instead, the substrate reacts with itself and splits in two. The product, L-homoserine lactone, spontaneously hydrolyzes to L-homoserine.
- Formerly EC 2.5.1.4 and EC 3.13.2.2.

Swiss-Prot proteins (1 in 1 organisms):
- Enterobacteria phage T3 (Bacteriophage T3): P07693
